Relations of Homo sapiens DACH1 in Comparative Toxicogenomics Database, through Pathway Commons
Gene-to-gene relations here were derived automatically, often by joining two papers through a shared chemical. They need not mean that one gene acts on the other.

DACH1 has its expression controlled by FOXQ1 [PMID 27129776]; NOG [PMID 27188386].
DACH1 is affected by 17beta-estradiol [PMID 20660070]; Copper [PMID 20971185]; aflatoxin B1 [PMID 27153756, 30157460]; all-trans-retinoic acid [PMID 23724009, 33167477]; aristolochic acid A [PMID 33212167]; atrazine [PMID 22378314]; azoxystrobin [PMID 33512557]; benzo[a]pyrene [PMID 27901495, 30157460]; bis(2-ethylhexyl) phthalate [PMID 31163220]; bisphenol A [PMID 31601247, 31715268]; cisplatin [PMID 27594783]; cyclosporin A [PMID 20106945, 33631201]; diallyl trisulfide [PMID 27129776]; dorsomorphin [PMID 27188386]; entinostat [PMID 26272509, 27188386]; fulvestrant [PMID 31601247]; methylmercury chloride [PMID 28001369]; nickel atom [PMID 24768652, 25583101]; nickel dichloride [PMID 17312168]; paracetamol [PMID 25458485]; phenylmercury acetate [PMID 27188386]; progesterone [PMID 20660070]; temozolomide [PMID 31758290]; trichostatin A [PMID 24935251, 26272509, 27188386]; tungsten molecular entity [PMID 28666766].
DACH1 is affected by tunicamycin [PMID 22378314]; valproic acid [PMID 23179753, 24935251, 25979313, 28001369].